# ZBED5 (zinc finger BED-type containing 5)

Organism: Homo sapiens
Source: CollecTRI2
Regulator class: DNA-binding transcription factor
Content: signed links from curated resources and from text mining of abstracts (ExTRI2); counts in brackets are statements of an increase or a decrease

Repressed targets (1):
- NEDD8 (NEDD8 ubiquitin like modifier): ExTRI2; PMID 28099510
